Organism: Homo sapiens
Source: CORUM
Cell line: HEK293T cells
Purification: anti tag coimmunoprecipitation
Reference: PMID 17327220

Subunits (3):
- TANK (TRAF family member associated NFKB activator): TRAF family member-associated NF-kappa-B activator
- IRF3 (interferon regulatory factor 3): Interferon regulatory factor 3
- TBK1 (TANK binding kinase 1): Serine/threonine-protein kinase TBK1

Complex: TANK-TBK1-IRF3 complex
Functions: type I interferon production; defense response to virus; regulation of type I interferon-mediated signaling pathway
